Organism: Homo sapiens
Category: Metabolic

## Proteins
Cytochrome P450 3A4 (CYP3A4, P08684); Cytochrome P450 1A2 (CYP1A2, P05177)

## Compounds and other labels in the diagram
Liver

## Summary
Metabolites of Ponesimod are predicted with biotransformer.

## References
PMID 35536252

Pathway: Ponesimod Predicted Metabolism Pathway (PW176554)